RHEA:67780: 1'-[1,2-di-(9Z-octadecenoyl)-sn-glycero-3-phospho]-3'-[1-(9Z-octadecenoyl)-2-(9Z-hexadecenoyl)-sn-glycero-3-phospho]-glycerol + 1-hexadecanoyl-sn-glycero-3-phosphocholine = 1-hexadecanoyl-2-(9Z-hexadecenoyl)-sn-glycero-3-phosphocholine + 1'-[1,2-di-(9Z-octadecenoyl)-sn-glycero-3-phospho]-3'-[1-(9Z-octadecenoyl)-sn-glycero-3-phospho]-glycerol

Left side:
- 1'-[1,2-di-(9Z-octadecenoyl)-sn-glycero-3-phospho]-3'-[1-(9Z-octadecenoyl)-2-(9Z-hexadecenoyl)-sn-glycero-3-phospho]-glycerol [1,1',2-trioleoyl-2'-palmitoleoyl-cardiolipin(2−)]: CHEBI:173222; formula C79H144O17P2, charge -2; SMILES CCCCCC/C=C\CCCCCCCC(=O)O[C@H](COC(=O)CCCCCCC/C=C\CCCCCCCC)COP(=O)([O-])OCC(O)COP(=O)([O-])OC[C@@H](COC(=O)CCCCCCC/C=C\CCCCCCCC)OC(=O)CCCCCCC/C=C\CCCCCCCC
- 1-hexadecanoyl-sn-glycero-3-phosphocholine: CHEBI:72998; formula C24H50NO7P, charge 0; SMILES CCCCCCCCCCCCCCCC(=O)OC[C@@H](O)COP(=O)([O-])OCC[N+](C)(C)C
Right side:
- 1-hexadecanoyl-2-(9Z-hexadecenoyl)-sn-glycero-3-phosphocholine [1-palmitoyl-2-palmitoleoyl-sn-glycero-3-phosphocholine]: CHEBI:74000; formula C40H78NO8P, charge 0; SMILES CCCCCC/C=C\CCCCCCCC(=O)O[C@H](COC(=O)CCCCCCCCCCCCCCC)COP(=O)([O-])OCC[N+](C)(C)C
- 1'-[1,2-di-(9Z-octadecenoyl)-sn-glycero-3-phospho]-3'-[1-(9Z-octadecenoyl)-sn-glycero-3-phospho]-glycerol [trioleoyl 2-monolysocardiolipin(2−)]: CHEBI:77259; formula C63H116O16P2, charge -2; SMILES CCCCCCCC/C=C\CCCCCCCC(=O)OC[C@@H](O)COP(=O)([O-])OCC(O)COP(=O)([O-])OC[C@@H](COC(=O)CCCCCCC/C=C\CCCCCCCC)OC(=O)CCCCCCC/C=C\CCCCCCCC
Reaction SMILES (left to right): CCCCCC/C=C\CCCCCCCC(=O)O[C@H](COC(=O)CCCCCCC/C=C\CCCCCCCC)COP(=O)([O-])OCC(O)COP(=O)([O-])OC[C@@H](COC(=O)CCCCCCC/C=C\CCCCCCCC)OC(=O)CCCCCCC/C=C\CCCCCCCC.CCCCCCCCCCCCCCCC(=O)OC[C@@H](O)COP(=O)([O-])OCC[N+](C)(C)C>>CCCCCC/C=C\CCCCCCCC(=O)O[C@H](COC(=O)CCCCCCCCCCCCCCC)COP(=O)([O-])OCC[N+](C)(C)C.CCCCCCCC/C=C\CCCCCCCC(=O)OC[C@@H](O)COP(=O)([O-])OCC(O)COP(=O)([O-])OC[C@@H](COC(=O)CCCCCCC/C=C\CCCCCCCC)OC(=O)CCCCCCC/C=C\CCCCCCCC
Status: approved, chemically balanced.
Specific form of: 1'-[1,2-diacyl-sn-glycero-3-phospho],3'-[1-acyl-sn-glycero-3-phospho]-glycerol + a 1,2-diacyl-sn-glycero-3-phosphocholine = a cardiolipin + a 1-acyl-sn-glycero-3-phosphocholine (RHEA:33731)

Enzymes curated in Swiss-Prot (1 proteins, 1 organisms):
- Saccharomyces cerevisiae (strain ATCC 204508 / S288c) (Baker's yeast): TAZ1, Tafazzin (Q06510; physiological direction left-to-right and right-to-left; experimental; PMID:29091407)

Literature: PMID:29091407
